Fungal Polysaccharides
Homo sapiens, Comparative Toxicogenomics Database, MeSH D062610

Fungal Polysaccharides results in increased expression of mRNA:
- BAK1, BAX, BBC3, CASP10, CASP3, CASP7, CASP9, CDKN1A, FADD, FAS, TNFRSF10B, TNFRSF1A, TNFRSF25, TP53 (PMID 33421460)
- CDKN1B (PMID 24060681)

Fungal Polysaccharides results in decreased expression of mRNA:
- BCL2, BCL2L1, BIRC5, CASP8, PARP1 (PMID 33421460)
- CCND1, CCNE1, CDK2 (PMID 24060681)

Fungal Polysaccharides results in decreased expression of protein:
- BCL2, CCNA2, CDKN1A, CDKN1B, PARP1 (PMID 33421460)
- CCND1, CCNE1, CDK2 (PMID 24060681)

Fungal Polysaccharides results in increased expression of protein:
- BAX, CASP3, CASP9, FAS, TNFRSF1A, TP53 (PMID 33421460)
- CDKN1B (PMID 24060681)

Fungal Polysaccharides results in increased cleavage of protein:
- CASP8 (PMID 33421460)

Interactions in context:
- benzyloxycarbonyl-leucyl-glutamyl-histidyl-aspartic acid fluoromethyl ketone inhibits the reaction [Fungal Polysaccharides results in increased expression of CASP3 protein] (PMID 33421460)
- benzyloxycarbonyl-isoleucyl-glutamyl-threonyl-aspartic acid fluoromethyl ketone inhibits the reaction [Fungal Polysaccharides results in increased cleavage of CASP8 protein] (PMID 33421460)
- benzyloxycarbonyl-leucyl-glutamyl-histidyl-aspartic acid fluoromethyl ketone inhibits the reaction [Fungal Polysaccharides results in increased expression of CASP9 protein] (PMID 33421460)

Effects on cell and tissue processes:
- Fungal Polysaccharides results in increased apoptotic process, in HeLa Cells (PMID 33421460)
- Fungal Polysaccharides results in decreased cell population proliferation, in HT29 Cells (PMID 24060681)
- Fungal Polysaccharides results in decreased cell population proliferation, in Caco-2 Cells (PMID 24060681)
- Fungal Polysaccharides results in decreased cellular metabolic process, in HeLa Cells (PMID 33421460)
- [Fungal Polysaccharides affects mitotic cell cycle] which results in decreased G0 to G1 transition, in HeLa Cells (PMID 33421460)
- [Fungal Polysaccharides affects mitotic cell cycle] which results in decreased G2/M transition of mitotic cell cycle, in HeLa Cells (PMID 33421460)
- Fungal Polysaccharides affects mitotic cell cycle, in HeLa Cells (PMID 33421460)
- [Fungal Polysaccharides affects mitotic cell cycle] which results in increased mitotic S phase, in HeLa Cells (PMID 33421460)
- Fungal Polysaccharides results in increased negative regulation of mitotic cell cycle, in HT29 Cells (PMID 24060681)
- Fungal Polysaccharides results in increased positive regulation of apoptotic process, in Colon, Cell Line, Tumor (PMID 26091901)
- Fungal Polysaccharides results in decreased positive regulation of cell population proliferation, in Colon, Cell Line, Tumor (PMID 26091901)
- [Fungal Polysaccharides results in increased positive regulation of reactive oxygen species biosynthetic process] which results in decreased positive regulation of cell population proliferation, in Colon, Cell Line, Tumor (PMID 26091901)
- Fungal Polysaccharides results in increased positive regulation of reactive oxygen species biosynthetic process, in Colon, Cell Line, Tumor (PMID 26091901)
- Fungal Polysaccharides results in increased regulation of cell cycle, in Colon, Cell Line, Tumor (PMID 26091901)
